Other reactions (part 8 of 10)

ModelSEED model template for Gram-negative bacteria, version 7. Each reaction is followed by the functional roles that bring it into a model.

ATP + L-Alanine + L-Phenylalanine => ADP + Phosphate + H+ + Ala-Phe (rxn09914; gapfilling)
ATP + L-Serine + L-Phenylalanine => ADP + Phosphate + H+ + Ser-Phe (rxn09915; gapfilling)
ATP + L-Phenylalanine + L-Threonine => ADP + Phosphate + H+ + Thr-Phe (rxn09916; gapfilling)
ATP + L-Methionine + L-Phenylalanine => ADP + Phosphate + H+ + Met-Phe (rxn09917; gapfilling)
ATP + Glycine + L-Tyrosine => ADP + Phosphate + H+ + Gly-Tyr (rxn09918; gapfilling)
ATP + Glycine + L-Serine => ADP + Phosphate + H+ + L-Serylglycine (rxn09919; gapfilling)
ATP + L-Alanine + L-Tyrosine => ADP + Phosphate + H+ + Ala-Tyr (rxn09920; gapfilling)
ATP + L-Serine + L-Tyrosine => ADP + Phosphate + H+ + Ser-Tyr (rxn09921; gapfilling)
ATP + L-Methionine + L-Tyrosine => ADP + Phosphate + H+ + Met-Tyr (rxn09922; gapfilling)
ATP + L-Alanine + L-Tryptophan => ADP + Phosphate + H+ + Ala-Trp (rxn09923; gapfilling)
ATP + L-Serine + L-Tryptophan => ADP + Phosphate + H+ + Ser-Trp (rxn09924; gapfilling)
ATP + Glycine + L-Glutamine => ADP + Phosphate + H+ + Gly-Gln (rxn09925; gapfilling)
ATP + L-Alanine + L-Glutamine => ADP + Phosphate + H+ + Ala-Gln (rxn09926; gapfilling)
ATP + L-Glutamine + L-Serine => ADP + Phosphate + H+ + Ser-Gln (rxn09927; gapfilling)
ATP + L-Glutamine + L-Threonine => ADP + Phosphate + H+ + Thr-Gln (rxn09928; gapfilling)
ATP + L-Alanine + L-Asparagine => ADP + Phosphate + H+ + Ala-Asn (rxn09929; gapfilling)
ATP + Glycine + L-Threonine => ADP + Phosphate + H+ + Thr-Gly (rxn09930; gapfilling)
ATP + L-Alanine + L-Histidine => ADP + Phosphate + H+ + Ala-His (rxn09931; gapfilling)
ATP + L-Serine + L-Histidine => ADP + Phosphate + H+ + Ser-His (rxn09932; gapfilling)
ATP + L-Methionine + L-Histidine => ADP + Phosphate + H+ + Met-His (rxn09933; gapfilling)
ATP + L-Alanine + L-Serine => ADP + Phosphate + H+ + Ser-Ala (rxn09935; gapfilling)
ATP + L-Alanine + L-Serine => ADP + Phosphate + H+ + Ala-Ser (rxn09936; gapfilling)
ATP + 2 L-Serine => ADP + Phosphate + H+ + Ser-Ser (rxn09937; gapfilling)
ATP + Glycine + L-Cysteine => ADP + Phosphate + H+ + Gly-Cys (rxn09938; gapfilling)
trdrd + L-methionine R-oxide <=> H2O + L-Methionine + trdox (rxn09940; gapfilling)
H2O2 + L-Methionine <=> H2O + L-methionine R-oxide (rxn09941; gapfilling)
H2O2 + L-Methionine <=> H2O + L-Methionine S-oxide (rxn09942; gapfilling)
MTTL + O-Succinyl-L-homoserine <=> Succinate + L-Methionine + H+ (rxn09948; gapfilling)
2 Acetyl-CoA + Spermine => 2 CoA + 2 H+ + N1,N12-Diacetylspermine (rxn09949; gapfilling)
L-Aspartate + 4-methylthio 2-oxobutyrate <=> Oxaloacetate + L-Methionine (rxn09950; gapfilling)
H2O + NAD + Pentadecanal <=> NADH + 2 H+ + pentadecanoate (C15:0) (rxn09961; gapfilling)
H2O + Phytate => Phosphate + H+ + Inositol 1,3,4,5,6-pentakisphosphate (rxn09991; gapfilling)
Heme + 2 L-Cysteine <=> C15817 (rxn10001; gapfilling)
CTP + L-Cysteine + 4-phosphopantothenate => Phosphate + H+ + CDP + (R)-4'-Phosphopantothenoyl-L-cysteine (rxn10003; gapfilling)
L-Glutamine + H+ + ribose-5-phosphate + Glyceraldehyde3-phosphate <=> Pyridoxal phosphate + unknown 2 (rxn10005; gapfilling)
Fe+2 + Sirochlorin <=> 3 H+ + Siroheme (rxn10007; gapfilling)
ATP + CoA + Fatty acid (Iso-C16:1) => PPi + AMP + H+ + Iso-C16:1 CoA (rxn10019; gapfilling)
ATP + CoA + Fatty acid (Anteiso-C17:1) => PPi + AMP + H+ + Anteiso-C17:1 CoA (rxn10020; gapfilling)
ATP + CoA + Fatty acid (Iso-C17:1) => PPi + AMP + H+ + Iso-C17:1 CoA (rxn10021; gapfilling)
11 NADPH + 16 H+ + 6 Malonyl-CoA + 2-Methylbutyryl-CoA => 5 H2O + 11 NADP + 7 CoA + 6 CO2 + Fatty acid (Anteiso-C17:1) (rxn10026; gapfilling)
11 NADPH + 16 H+ + 6 Malonyl-CoA + Isobutyryl-CoA => 5 H2O + 11 NADP + 7 CoA + 6 CO2 + Fatty acid (Iso-C16:1) (rxn10034; gapfilling)
13 NADPH + Acetyl-CoA + 19 H+ + 7 Malonyl-CoA => 6 H2O + 13 NADP + 8 CoA + 7 CO2 + hexadecenoate (rxn10036; gapfilling)
11 NADPH + 16 H+ + 6 Malonyl-CoA + Isovaleryl-CoA => 5 H2O + 11 NADP + 7 CoA + 6 CO2 + Fatty acid (Iso-C17:1) (rxn10038; gapfilling)
ATP + Deoxyinosine => ADP + H+ + dIMP (rxn10055; gapfilling)
NAD + GTP => NADP + GDP + H+ (rxn10056; gapfilling)
NAD + dATP <=> NADP + H+ + dADP (rxn10057; gapfilling)
NAD + dGTP <=> NADP + H+ + dGDP (rxn10058; gapfilling)
NAD + dCTP <=> NADP + H+ + dCDP (rxn10059; gapfilling)
FAD + H+ + Choline <=> Betaine aldehyde + FADH2 (rxn10062; gapfilling)
H2O + NAD + FAD + Butyryl-CoA <=> NADH + Acetoacetyl-CoA + FADH2 (rxn10074; gapfilling)
Undecaprenyl-diphospho N-acetylglucosamine-N-acetylmannosaminuronate-N-acetamido-4,6-dideoxy-D-galactose <=> Bactoprenyl diphosphate + Enterobacterial common antigen polysaccharide (Ecoli) (rxn10078; gapfilling)
2 UDP-glucose + 4 H+ + 2 CDPethanolamine + 3 CMP-KDO + kdo2-lipid a + 3 ADP-L-glycero-D-manno-heptose <=> 3 ADP + 2 UDP + 3 CMP + 2 CDP + lipopolysaccharide (Ecoli) (rxn10088; gapfilling)
NADPH + Dodecanoyl-ACP + Malonyl-acyl-carrierprotein- => NADP + CO2 + HMA + ACP (rxn10100; gapfilling)
2 NADH + Acetyl-CoA + 2 H+ => 2 NAD + CoA + Ethanol (rxn10139; gapfilling)
ATP + L-Lysine + Phosphatidylglycerol dihexadecanoyl => PPi + AMP + H+ + Palmitoyllysylphophatidylglycerol (rxn10325; gapfilling)
ATP + L-Lysine + Phosphatidylglycerol ditetradecanoyl => PPi + AMP + H+ + Myristoyllysylphophatidylglycerol (rxn10326; gapfilling)
ATP + L-Lysine + Phosphatidylglycerol dioctadecanoyl => PPi + AMP + H+ + Stearoyllysylphophatidylglycerol (rxn10327; gapfilling)
ATP + L-Lysine + Diisoheptadecanoylphosphatidylglycerol => PPi + AMP + H+ + Isoheptadecanoyllysylphophatidylglycerol (rxn10328; gapfilling)
ATP + L-Lysine + Dianteisoheptadecanoylphosphatidylglycerol => PPi + AMP + H+ + Anteisoheptadecanoyllysylphophatidylglycerol (rxn10329; gapfilling)
ATP + L-Lysine + Diisotetradecanoylphosphatidylglycerol => PPi + AMP + H+ + Isotetradecanoyllysylphophatidylglycerol (rxn10330; gapfilling)
ATP + L-Lysine + Diisopentadecanoylphosphatidylglycerol => PPi + AMP + H+ + Isopentadecanoyllysylphophatidylglycerol (rxn10331; gapfilling)
ATP + L-Lysine + Dianteisopentadecanoylphosphatidylglycerol => PPi + AMP + H+ + Anteisopentadecanoyllysylphophatidylglycerol (rxn10332; gapfilling)
ATP + L-Lysine + Diisohexadecanoylphosphatidylglycerol => PPi + AMP + H+ + Isohexadecanoyllysylphophatidylglycerol (rxn10333; gapfilling)
Phosphate + branching glycogen <=> Glucose-1-phosphate + glycogen(n-1)branch (rxn10363; gapfilling)
10-Formyltetrahydrofolate + uridine 5''-diphospho- <=> Tetrahydrofolate + uridine 5''-diphospho-one (rxn10381; gapfilling)
H+ + Undecaprenylphosphate + uridine 5''-diphospho-one <=> UDP + undecaprenyl phosphate-4-amino-4-formyl-L-arabinose (rxn10382; gapfilling)
GTP + L-Lactate => GDP + H+ + 2-phospho-L-lactate (rxn10420; gapfilling)
H+ + Riboflavin <=> 5-hydroxybenzimidazole + unknown riboflavin degradation product (rxn10423; gapfilling)
NADH + H+ + L-Cysteine + 7-oxoheptanoic acid <=> NAD + L-Serine + 7-mercaptoheptanoic acid (rxn10424; gapfilling)
H+ + dATP + dAMP <=> 2 dADP (rxn10427; gapfilling)
Adenosylcobinamide-GDP + N1-(alpha-D-ribosyl)-5-hydroxybenzimidazole <=> 3 H+ + GMP + Adenosylcobalamin-HBI (rxn10429; gapfilling)
H2O + Acetyl-CoA + 2-oxohexanedioic acid => CoA + H+ + (R)-(homo)2citrate (rxn10433; gapfilling)
Acetyl-CoA + 2-Oxoglutarate => CoA + H+ + trans-homoaconitate (rxn10434; gapfilling)
H2O + Acetyl-CoA + 2-oxoheptanedioic acid => CoA + H+ + (R)-(homo)3citrate (rxn10435; gapfilling)
H2O + Acetyl-CoA + 2-oxooctanedioic acid <=> Glycerate + Pimeloyl-CoA (rxn10436; gapfilling)
H+ + 2-oxooctanedioic acid => CO2 + 7-oxoheptanoic acid (rxn10437; gapfilling)
H+ + 2,3-O-phytanyl-sn-glycero-1-phosphoserine => CO2 + 2,3-O-phytanyl-sn-glycero-1-phosphoethanolamine (rxn10440; gapfilling)
8 NADPH + 8 H+ + 2,3-di-O-geranyl-sn-glycerol-1-phospho-3'-sn-glycerol <=> 8 NADP + 2,3-di-O-phytanyl-sn-glycerol-1-phospho-3'-sn-glycerol (rxn10441; gapfilling)
Acetyl-CoA + L-beta-Lysine => CoA + H+ + N-epsilon-acetyl-beta-lysine (rxn10445; gapfilling)
Glycerol-3-phosphate + CDP-2,3-digeranylgeranyl-sn-glycerol <=> CMP + H+ + 2,3-di-O-geranyl-sn-glycerol-1-phospho-3'-sn-glycerol phosphate (rxn10454; gapfilling)
Glycerol-3-phosphate + CDP-2-O-(3'-hydroxy)geranyl-3-O-geranyl-sn-glycerol <=> CMP + H+ + 2-O-(3'-hydroxy)geranyl-3-O-geranyl-sn-glycerol-1-phospho-3'-sn-glycerol phosphate (rxn10455; gapfilling)
CTP + digeranylgeranylglyceryl phosphate => PPi + CDP-2,3-digeranylgeranyl-sn-glycerol (rxn10456; gapfilling)
H2O + cis-Homoaconitate <=> threo-isohomocitrate (rxn10472; gapfilling)
H2O + sulfoethylcysteine <=> NH3 + Pyruvate + CoM (rxn10479; gapfilling)
NADH + 2 Cob(II)yrinate diamide <=> NAD + H+ + 2 Cob(I)yrinate diamide (rxn10482; gapfilling)
H2O + 2 ATP + 2 L-Glutamine + Cobyrinate => 2 ADP + PPi + 2 L-Glutamate + H+ + Cob(II)yrinate diamide (rxn10483; gapfilling)
H2O + 2,3-di-O-geranyl-sn-glycerol-1-phospho-3'-sn-glycerol phosphate => Phosphate + 2,3-di-O-geranyl-sn-glycerol-1-phospho-3'-sn-glycerol (rxn10487; gapfilling)
H2O + 2-O-(3'-hydroxy)geranyl-3-O-geranyl-sn-glycerol-1-phospho-3'-sn-glycerol phosphate => Phosphate + 2-O-(3'-hydroxy)geranyl-3-O-geranyl-sn-glycerol-1-phospho-3'-sn-glycerol (rxn10488; gapfilling)
3,7-dideoxy-D-threo-hepto-2,6-diulosonate <=> 5-Dehydroquinate (rxn10492; gapfilling)
NADH + H+ + 6-deoxy-5-ketofructose 1-phosphate <=> NAD + 6-deoxy-5-ketomannitol 1-phosphate (rxn10493; gapfilling)
NADH + H+ + 4,5-diketo-6-deoxyfructose 1-phosphate <=> NAD + 6-deoxy-5-ketofructose 1-phosphate (rxn10494; gapfilling)
(CH3)2NH + CoM <=> Methyl CoM + monomethylamine (rxn10496; gapfilling)
H2O + 2 NADP + p-hydroxyphenylpyruvate + 4--1-D-Ribitylamino-5-aminouracil <=> 2 NADPH + NH3 + 2 H+ + Oxalate + 7,8-didemethyl-8-hydroxy-5-deazariboflavin (rxn10499; gapfilling)
NADH + H+ + coenzyme F430 precursor 2 <=> NAD + coenzyme f430 precursor 3 (rxn10510; gapfilling)
coenzyme f430 precursor 3 <=> 15,17-seco-F430-17-acid (rxn10511; gapfilling)
H+ + formylmethanofuran b + tetrahydrosarcinapterin <=> formyltetrahydrosarcinapterin + methanofuran b (rxn10522; gapfilling)
Isopentenyldiphosphate + 3-hydroxy-farnesyl diphosphate => PPi + H+ + 3-hydroxy-geranylgeranyl diphosphate (rxn10523; gapfilling)
H2O + Glycogen <=> D-Glucose + glycogen(n-1) (rxn10533; gapfilling)
Isopentenyldiphosphate + 3-hydroxy-geranyl diphsophate => PPi + H+ + 3-hydroxy-farnesyl diphosphate (rxn10538; gapfilling)
L-Glutamate + GTP + H4MPT => Phosphate + GDP + H+ + tetrahydrosarcinapterin (rxn10544; gapfilling)
ATP + 7,8-dihydropterin-6-ylmethyl-1-(4-aminophenyl)-1-deoxy-5-[1-A-D-ribofuranosyl 5'-diphosphate]-D-ribitol => ADP + 7,8-dihydropterin-6-ylmethyl-1-(4-aminophenyl)-1-deoxy-5-[1-A-D-ribofuranosyl 5'-triphosphate]-D-ribitol (rxn10548; gapfilling)
S-Adenosyl-L-methionine + monomethylated 7,8-dihydromethanoterin <=> S-Adenosyl-homocysteine + H+ + 7,8-Dihydromethanopterin (rxn10551; gapfilling)
H+ + 2-O-(3'-hydroxy)phytanyl-3-O-phytanyl-sn-glycero-l-phosphoserine => CO2 + 2-O-(3'-hydroxy)phytanyl-3-O-phytanyl-sn-glycero-l-phosphoethanolamine (rxn10553; gapfilling)
7 NADPH + 7 H+ + 2-O-(3'-hydroxy)geranyl-3-O-geranyl-sn-glycerol-1-phospho-3'-sn-glycerol <=> 7 NADP + 2-O-(3'-hydroxy)phytanyl-3-O-phytanyl-sn-glycerol-1-phospho-3'-sn-glycerol (rxn10554; gapfilling)
GTP + 2-phospho-L-lactate => PPi + lactyl-(2)-diphospho-(5')-guanosine (rxn10567; gapfilling)
CoM + monomethylamine <=> NH3 + Methyl CoM (rxn10572; gapfilling)
Methyl sulfide + CoM <=> MTTL + Methyl CoM (rxn10574; gapfilling)
H+ + formyltetrahydrosarcinapterin <=> H2O + methenyl-tetrahydrosarcinapterin (rxn10575; gapfilling)
H2O + dATP => Phosphate + H+ + dADP (rxn10583; gapfilling)
H2O + dCTP => Phosphate + H+ + dCDP (rxn10584; gapfilling)
ATP + CoA + Indoleacetate => PPi + AMP + S-2-(Indol-3-yl)acetyl-CoA (rxn10586; gapfilling)
H2O + PRPP => Phosphate + Ribose 1,5-bisphosphate (rxn10591; gapfilling)
Ribose 1,5-bisphosphate <=> 2 H+ + D-Ribulose 1,5-bisphosphate (rxn10594; gapfilling)
  requires: Ribose 1,5-bisphosphate isomerase (EC 5.3.1.29)
NADH + H+ + 2-(sulfomethyl)thiazolidine-4-carboxylic acid <=> NAD + sulfoethylcysteine (rxn10598; gapfilling)
S-homocitrate <=> H2O + cis-Homoaconitate (rxn10599; gapfilling)
NAD + L-sulfolactate <=> NADH + H+ + 3-Sulfopyruvate (rxn10601; gapfilling)
NADP + L-sulfolactate <=> NADPH + H+ + 3-Sulfopyruvate (rxn10602; gapfilling)
L-Cysteine + Sulfoacetaldehyde <=> H2O + 2-(sulfomethyl)thiazolidine-4-carboxylic acid (rxn10603; gapfilling)
H2O + trans-homoaconitate <=> S-homocitrate (rxn10608; gapfilling)
NAD + threo-isohomocitrate => NADH + CO2 + 2-oxohexanedioic acid (rxn10612; gapfilling)
H2S2O3 + H2 => H+ + Sulfite + H2S (rxn10615; gapfilling)
Fumarate + Menaquinol6 <=> Succinate + Menaquinone6 (rxn10619; gapfilling)
GTP + Toxopyrimidine => GDP + H+ + 4-Amino-5-phosphomethyl-2-methylpyrimidine (rxn10620; gapfilling)
UTP + Toxopyrimidine => UDP + H+ + 4-Amino-5-phosphomethyl-2-methylpyrimidine (rxn10622; gapfilling)
Fe+2 + sirohydrochlorin 2 <=> 2 H+ + Siroheme (rxn10623; gapfilling)
CTP + Toxopyrimidine => H+ + CDP + 4-Amino-5-phosphomethyl-2-methylpyrimidine (rxn10625; gapfilling)
4-Oxobutanoate + Isochorismate <=> Pyruvate + SHCHC (rxn10626; gapfilling)
S-Adenosyl-L-methionine + cyclopropanated methoxy-meroacid ACP (1 cyclopropane ring) <=> S-Adenosyl-homocysteine + H+ + cyclopropanated methoxy-meroacid ACP (2 cyclopropane rings) (rxn10629; gapfilling)
AMP + 2 H+ + cyclopropanated methyl hydroxy keto meroacid ACP (1 cyclopropane ring) => ACP + cyclopropanated methyl hydroxy keto meroacid AMP (1 cyclopropane ring) (rxn10634; gapfilling)
CoA + 2 H+ + hexacosanoate <=> H2O + Hexacosanoyl-CoA (rxn10638; gapfilling)
AMP + 2 H+ + cyclopropanated methyl hydroxy methoxy meroacid ACP (1 cyclopropane ring) => ACP + cyclopropanated methyl hydroxy methoxy meroacid AMP (1 cyclopropane ring) (rxn10644; gapfilling)
2 H+ + Glycerol-3-phosphate + 10methyl stearyoyl-ACP => ACP + 1-Acyl-sn-glycerol 3-phosphate (branched C19:0) (rxn10645; gapfilling)
AMP + 2 H+ + cyclopropanated keto-meroacid ACP (2 cyclopropane rings) => ACP + cyclopropanated keto-meroacid AMP (2 cyclopropane rings) (rxn10651; gapfilling)
ACP + phenol palmitic coenzyme A <=> CoA + 2 H+ + phenol palmitic acid ACP (rxn10653; gapfilling)
S-Adenosyl-L-methionine + methyl hydroxy methoxy meroacid ACP <=> S-Adenosyl-homocysteine + H+ + cyclopropanated methyl hydroxy methoxy meroacid ACP (1 cyclopropane ring) (rxn10655; gapfilling)
ATP + ACP + 10-methylstearic acid => PPi + AMP + 2 H+ + 10methyl stearyoyl-ACP (rxn10658; gapfilling)
AMP + 2 H+ + cyclopropanated methoxy-meroacid ACP (2 cyclopropane rings) => ACP + cyclopropanated methoxy-meroacid AMP (2 cyclopropane rings) (rxn10661; gapfilling)
7 H2O + ATP + 7 NAD + 8 CoA + 6 FAD + hexadecenoate <=> 7 NADH + PPi + AMP + 8 Acetyl-CoA + 2 H+ + 6 FADH2 (rxn10663; gapfilling)
D-Arabinose + 3 decaprenylphosphoryl-beta-D-arabinofuranose <=> 3 (E,E,E,E,E,E,E,Z,Z) decaprenyl phosphate + tetra-arabinofuranoside (rxn10664; gapfilling)
3 NADPH + O2 + 4 H+ + Malonyl-CoA + Myristic acid => 3 H2O + 3 NADP + CoA + CO2 + hexadecenoate (rxn10665; gapfilling)
D-Arabinose + 5 decaprenylphosphoryl-beta-D-arabinofuranose <=> 5 (E,E,E,E,E,E,E,Z,Z) decaprenyl phosphate + hexa arabinofuranoside (rxn10666; gapfilling)
3 NADPH + O2 + 4 H+ + Malonyl-CoA + Palmitate => 3 H2O + 3 NADP + CoA + CO2 + octadecenoate (rxn10667; gapfilling)
H+ + 1-hexadecanoyl-sn-glycerol 3-phosphate + 10methyl stearyoyl-ACP => ACP + 1,2-sn-glycerol 3-phosphate (rxn10670; gapfilling)
3-phosphoadenylylsulfate + TRHL <=> Adenosine 3-5-bisphosphate + H+ + trehalose 2 sulfate (rxn10671; gapfilling)
L-Inositol + cdp diacylglycerol (C16:0, C19:0) <=> CMP + H+ + phosphatidyl 1D myo inositol (C16:0, C19:0) (rxn10672; gapfilling)
4 H+ + Palmitate + TRHL + hepta-methyl triacontanoic acid (C30:0, plus 7 methyl branches) + 2 octa-methyl tetracontatricosanoic acid (C34:0, 8 methyl-branched carbons) <=> 4 H2O + tetra-acyl trehalose (rxn10674; gapfilling)
H2O + Phosphatidylglycerophosphate (hexadecanoyl, tuberculostearoyl, C16:0, C19:0) => Phosphate + H+ + Phosphatidylglycerol (hexadecanoyl, methylstearoyl) (rxn10676; gapfilling)
acyl phosphatidylinositol mannoside di-mannose (tuberculosis) + (E,E,E,E,E,E,E,Z,Z) decaprenyl mannose phosphate <=> acyl phosphatidylinositol mannoside tri-mannose (tuberculosis) + (E,E,E,E,E,E,E,Z,Z) decaprenyl phosphate (rxn10677; gapfilling)
2 Phosphatidylglycerol (hexadecanoyl, methylstearoyl) <=> Glycerol + cardiolipin (dihexadecanoyl, dimethylstearoyl) (rxn10678; gapfilling)
CTP + 1,2-sn-glycerol 3-phosphate => PPi + H+ + cdp diacylglycerol (C16:0, C19:0) (rxn10679; gapfilling)
H2O + decaprenylphosphoryl-beta-D-5-phosphoarabinofuranose => Phosphate + H+ + decaprenylphosphoryl-beta-D-arabinofuranose (rxn10681; gapfilling)
10 NADPH + 15 H+ + 4 Malonyl-CoA + D-methylmalonyl-CoA + octanoate => 5 H2O + 10 NADP + 5 CoA + 5 CO2 + 10-methylstearic acid (rxn10682; gapfilling)
2 NADPH + 3 H+ + Palmitate + D-methylmalonyl-CoA => H2O + 2 NADP + CoA + CO2 + methyl octadecanoate (rxn10683; gapfilling)
GDP-mannose + phosphatidylinositol mannoside tetra-mannose (tuberculosis) <=> GDP + phosphatidylinositol mannoside penta-mannose (tuberculosis) (rxn10684; gapfilling)
ATP + CoA + phthiocerol precursor => PPi + AMP + phthiocerol precursor bound coenzyme A (rxn10688; gapfilling)
decaprenylphosphoryl-beta-D-arabinofuranose + galactofuranosyl(30)-rhamanosyl-N-acetylglucosamyl-undecaprenyl diphosphate (M tb) <=> arabinofuranose-galactofuranosyl(30)-rhamanosyl-N-acetylglucosamyl-undecaprenyl diphosphate (M tb) + (E,E,E,E,E,E,E,Z,Z) decaprenyl phosphate (rxn10690; gapfilling)
NADPH + S-Adenosyl-L-methionine + phenolic phthiodiolone <=> NADP + S-Adenosyl-homocysteine + phenolphtiocerol (rxn10691; gapfilling)
H2O + phenolic phthiocerol precursor bound ACP => ACP + phenolic phthiocerol precursor (rxn10692; gapfilling)
Glycerol-3-phosphate + cdp diacylglycerol (C16:0, C19:0) <=> CMP + Phosphatidylglycerophosphate (hexadecanoyl, tuberculostearoyl, C16:0, C19:0) (rxn10694; gapfilling)
arabinofuranose-galactofuranosyl(30)-rhamanosyl-N-acetylglucosamyl-undecaprenyl diphosphate (M tb) + arabinan complex (Mtb) <=> H2O + arabinan-arabinofuranose-galactofuranosyl(30)-rhamanosyl-N-acetylglucosamyl-undecaprenyl diphosphate (M tb) (rxn10695; gapfilling)
acyl phosphatidylinositol mannoside tri-mannose (tuberculosis) + (E,E,E,E,E,E,E,Z,Z) decaprenyl mannose phosphate <=> acyl phosphatidylinositol mannoside tetra-mannose (tuberculosis) + (E,E,E,E,E,E,E,Z,Z) decaprenyl phosphate (rxn10696; gapfilling)
H2O + phthiocerol precursor bound ACP => ACP + phthiocerol precursor (rxn10699; gapfilling)
NADPH + S-Adenosyl-L-methionine + phthiodolone <=> NADP + S-Adenosyl-homocysteine + phthiocerol A (rxn10700; gapfilling)
GDP-mannose + phosphatidylinositol mannoside di-mannose (tuberculosis) <=> GDP + phosphatidylinositol mannoside tri-mannose (tuberculosis) (rxn10701; gapfilling)
2 NADPH + 3 H+ + D-methylmalonyl-CoA + penta-methyl hexacosanoate => H2O + 2 NADP + CoA + CO2 + hexa-methyl octacosanoate (rxn10702; gapfilling)
4 S-Adenosyl-L-methionine + fucose rhamnose rhamnose phenol phthiocerol dimycocerosate (Mtb) <=> 4 S-Adenosyl-homocysteine + 4 H+ + phenolic glycolipid (Mtb) (rxn10703; gapfilling)
Glycerol-3-phosphate + cdp diacylglycerol (C19:0, C19:0) <=> CMP + Phosphatidylglycerophosphate (dituberculostearoyl, C19:0) (rxn10704; gapfilling)
10 NADPH + 14 H+ + 2 Malonyl-CoA + 2 D-methylmalonyl-CoA + phenol palmitic acid ACP => 5 H2O + 10 NADP + 4 CoA + 2 CO2 + phenolic phthiocerol precursor bound ACP (rxn10708; gapfilling)
GDP-mannose + phosphatidylinositol mannoside penta-mannose (tuberculosis) <=> GDP + phosphatidylinositol mannoside hexa-mannose (tuberculosis) (rxn10711; gapfilling)
H2O + cdp diacylglycerol (C16:0, C19:0) <=> CMP + H+ + 1,2-sn-glycerol 3-phosphate (rxn10713; gapfilling)
H2O + Phosphatidylglycerophosphate (dituberculostearoyl, C19:0) => Phosphate + H+ + Phosphatidylglycerol (dimethylstearoyl, C19:0) (rxn10714; gapfilling)
2 NADPH + 3 H+ + D-methylmalonyl-CoA + dimethyl lignoceric acid => H2O + 2 NADP + CoA + CO2 + tri-methyl hexacosanoate (rxn10715; gapfilling)
2 H+ + phenolphtiocerol + 2 tetra-methyl octacosanoate <=> 2 H2O + phenol phthiocerol dimycocerosate (Mtb) (rxn10716; gapfilling)
2 NADPH + 3 H+ + D-methylmalonyl-CoA + tri-methyl lignoceric acid => H2O + 2 NADP + CoA + CO2 + penta-methyl hexacosanoate (rxn10717; gapfilling)
16 NADPH + 16 H+ + 8 Malonyl-acyl-carrierprotein- + 4-hydroxybenzoyl ACP => 8 H2O + 16 NADP + 8 CO2 + 8 ACP + phenol palmitic acid ACP (rxn10718; gapfilling)
12 D-Arabinose + 8 mannose capped hexa arabinofuranoside + 12 tetra-arabinofuranoside <=> 32 H2O + arabinan complex (Mtb) (rxn10719; gapfilling)
ACP + phthiocerol precursor bound coenzyme A <=> CoA + 2 H+ + phthiocerol precursor bound ACP (rxn10720; gapfilling)
dTDP-rhamnose + phenol phthiocerol dimycocerosate (Mtb) <=> dTDP + rhamnose phenol phthiocerol dimycocerosate (Mtb) (rxn10721; gapfilling)
2 NADPH + 3 H+ + D-methylmalonyl-CoA + methyl behenic acid => H2O + 2 NADP + CoA + CO2 + dimethyl lignoceric acid (rxn10725; gapfilling)
GDP-L-fucose + rhamnose rhamnose phenol phthiocerol dimycocerosate (Mtb) <=> GDP + fucose rhamnose rhamnose phenol phthiocerol dimycocerosate (Mtb) (rxn10727; gapfilling)
2 NADPH + 3 H+ + D-methylmalonyl-CoA + hepta-methyl triacontanoic acid (C30:0, plus 7 methyl branches) => H2O + 2 NADP + CoA + CO2 + octa-methyl dotriacontanoic acid (C32:0 with 7 methyl branches) (rxn10728; gapfilling)
ATP + 2 O2 + 2 L-Lysine + L-Serine + SALC + (R)-3-Hydroxybutanoate + Octadecenoyl-CoA => 5 H2O + ADP + Phosphate + CoA + CO2 + 2 H+ + mycobactin T (rxn10730; gapfilling)
2 NADPH + 3 H+ + D-methylmalonyl-CoA + hexa-methyl triacontanoic acid (C30:0, plus 6 methyl branches) => H2O + 2 NADP + CoA + CO2 + hepta-methyl dotriacontanoic acid (7 methyl branches) (rxn10731; gapfilling)
Palmitoyl-CoA + phosphatidylinositol mannoside di-mannose (tuberculosis) => CoA + acyl phosphatidylinositol mannoside di-mannose (tuberculosis) (rxn10732; gapfilling)
2 NADPH + 3 H+ + D-methylmalonyl-CoA + penta-methyl octacosanoate => H2O + 2 NADP + CoA + CO2 + hexa-methyl triacontanoic acid (C30:0, plus 6 methyl branches) (rxn10733; gapfilling)
GDP-mannose + phosphatidyl 1D myo inositol (C16:0, C19:0) <=> GDP + phosphatidylinositol mannoside (tuberculosis) (rxn10734; gapfilling)
2 NADPH + 3 H+ + D-methylmalonyl-CoA + methyl octadecanoate => H2O + 2 NADP + CoA + CO2 + di-methyl arachic acid (rxn10735; gapfilling)
2 NADPH + 3 H+ + D-methylmalonyl-CoA + tri-methyl hexacosanoate => H2O + 2 NADP + CoA + CO2 + tetra-methyl octacosanoate (rxn10738; gapfilling)
5-phosphoarabinose pyrophosphate + (E,E,E,E,E,E,E,Z,Z) decaprenyl phosphate => PPi + H+ + decaprenylphosphoryl-beta-D-5-phosphoarabinofuranose (rxn10740; gapfilling)
2 H+ + TRHL + methoxy mycolate (1 cyclopropanated ring) + mycolate (2 cyclopropanated rings) <=> 2 H2O + trehalose dimycolate (alpha mycolate+methoxymycolate) (rxn10741; gapfilling)
4 H+ + Palmitate + hepta-methyl triacontanoic acid (C30:0, plus 7 methyl branches) + 2 octa-methyl tetracontatricosanoic acid (C34:0, 8 methyl-branched carbons) + trehalose 2 sulfate <=> 4 H2O + sulfonated tetra-acyl trehalose (rxn10742; gapfilling)
GDP-mannose + phosphatidylinositol mannoside (tuberculosis) <=> GDP + phosphatidylinositol mannoside di-mannose (tuberculosis) (rxn10743; gapfilling)
H+ + phenolic phthiocerol precursor => CO2 + phenolic phthiodiolone (rxn10744; gapfilling)
GDP-mannose + phosphatidylinositol mannoside tri-mannose (tuberculosis) <=> GDP + phosphatidylinositol mannoside tetra-mannose (tuberculosis) (rxn10745; gapfilling)
2 NADPH + 3 H+ + D-methylmalonyl-CoA + hexa-methyl octacosanoate => H2O + 2 NADP + CoA + CO2 + hepta-methyl triacontanoic acid (C30:0, plus 7 methyl branches) (rxn10746; gapfilling)
NADPH + O2 + H+ + octa-methyl tetracontatricosanoic acid (C34:0, 8 methyl-branched carbons) => H2O + NADP + 10 hydroxy octa-methyl tetracontatricosanoic acid (C34:0, 8 methyl-branched carbons, 1 hydroxylated carbon) (rxn10747; gapfilling)
2 NADPH + 3 H+ + D-methylmalonyl-CoA + hepta-methyl dotriacontanoic acid (7 methyl branches) => H2O + 2 NADP + CoA + CO2 + octa-methyl tetracontatricosanoic acid (C34:0, 8 methyl-branched carbons) (rxn10750; gapfilling)
GDP-mannose + (E,E,E,E,E,E,E,Z,Z) decaprenyl phosphate <=> GDP + (E,E,E,E,E,E,E,Z,Z) decaprenyl mannose phosphate (rxn10751; gapfilling)
ATP + 4-Hydroxybenzoate + ACP => PPi + AMP + 2 H+ + 4-hydroxybenzoyl ACP (rxn10752; gapfilling)
5-L-Glutamyl-L-alanine <=> L-Alanine + 5-Oxoproline (rxn10753; gapfilling)
2 NADPH + 3 H+ + D-methylmalonyl-CoA + di-methyl arachic acid => H2O + 2 NADP + CoA + CO2 + tri-methyl behenic acid (rxn10754; gapfilling)
2 NADPH + 3 H+ + D-methylmalonyl-CoA + tetra-methyl hexacosanoate => H2O + 2 NADP + CoA + CO2 + penta-methyl octacosanoate (rxn10755; gapfilling)
2 H+ + phthiocerol A + 2 tetra-methyl octacosanoate <=> 2 H2O + phthiocerol dimycocerosate A (Mtb) (rxn10756; gapfilling)
GDP-mannose + acyl phosphatidylinositol mannoside (tuberculosis) <=> GDP + acyl phosphatidylinositol mannoside di-mannose (tuberculosis) (rxn10757; gapfilling)
dTDP-rhamnose + rhamnose phenol phthiocerol dimycocerosate (Mtb) <=> dTDP + rhamnose rhamnose phenol phthiocerol dimycocerosate (Mtb) (rxn10760; gapfilling)
H+ + phthiocerol precursor => CO2 + phthiodolone (rxn10762; gapfilling)
Palmitoyl-CoA + acyl phosphatidylinositol mannoside di-mannose (tuberculosis) => CoA + di-acyl phosphatidylinositol mannoside di-mannose (tuberculosis) (rxn10763; gapfilling)
Palmitoyl-CoA + phosphatidylinositol mannoside (tuberculosis) => CoA + acyl phosphatidylinositol mannoside (tuberculosis) (rxn10764; gapfilling)
2 NADPH + 3 H+ + D-methylmalonyl-CoA + tri-methyl behenic acid => H2O + 2 NADP + CoA + CO2 + tri-methyl lignoceric acid (rxn10766; gapfilling)
GTP + Adenosine => AMP + GDP + H+ (rxn10768; gapfilling)
Adenosine + dGTP <=> AMP + H+ + dGDP (rxn10769; gapfilling)
Dithiothreitol + Selenocysteine <=> L-Alanine + Oxidized dithiothreitol + Selenide (rxn10771; gapfilling)
ATP + meso-2,6-Diaminopimelate + UDP-N-glycolylmuramoyl-L-alanyl-D-glutamate => ADP + Phosphate + H+ + UDP-N-glycolylmuramoyl-L-alanyl-D-gamma-glutamyl-meso-2,6-diaminopimelate (rxn10774; gapfilling)
ATP + Ala-Ala + UDP-N-glycolylmuramoyl-L-alanyl-D-gamma-glutamyl-meso-2,6-diaminopimelate => ADP + Phosphate + H+ + UDP-N-glycolylmuramoyl-L-alanyl-D-glutamyl-meso-2,6-diaminopimeloyl-D-alanyl-D-alanine (rxn10775; gapfilling)
UDP-N-acetylglucosamine + Undecaprenyl-diphospho-N-glycolylmuramoyl-L-alanyl-D-glutamyl-meso-2,6-diaminopimeloyl-D-alanyl-D-alanine <=> UDP + Undecaprenyl-diphospho-N-glycolylmuramoyl-(N-acetylglucosamine)-L-ala-D-glu-meso-2,6-diaminopimeloyl-D-ala-D-ala (rxn10776; gapfilling)
Undecaprenylphosphate + UDP-N-glycolylmuramoyl-L-alanyl-D-glutamyl-meso-2,6-diaminopimeloyl-D-alanyl-D-alanine <=> UMP + Undecaprenyl-diphospho-N-glycolylmuramoyl-L-alanyl-D-glutamyl-meso-2,6-diaminopimeloyl-D-alanyl-D-alanine (rxn10778; gapfilling)
PRPP + (E,E,E,E,E,E,E,Z,Z) decaprenyl phosphate => PPi + decaprenylphosphoryl-beta-D-5-phosphoribose (rxn10784; gapfilling)
H2O + decaprenylphosphoryl-beta-D-5-phosphoribose => Phosphate + H+ + decaprenylphosphoryl-beta-D-5-ribose (rxn10786; gapfilling)
decaprenylphosphoryl-beta-D-5-ribose <=> decaprenylphosphoryl-beta-D-arabinofuranose (rxn10787; gapfilling)
2 H2O + GTP => 2 Phosphate + 3 H+ + GMP (rxn10791; gapfilling)
0.5 O2 + 2 H+ + 2 Cytochrome c2+ => H2O + 2 Cytochrome c3+ (rxn10792; gapfilling)
S-Dihydroorotate + Menaquinone6 <=> Orotate + Menaquinol6 (rxn10793; gapfilling)
NO + O2- <=> Nitrate (rxn10795; gapfilling)
Acetyl-CoA + cys-1D-myo-inositol 2-deoxy-D-glucopyranoside => CoA + H+ + mycothiol (reduced) (rxn10796; gapfilling)
NADPH + H+ + Q <=> NADP + QH2 (rxn10799; gapfilling)
N-Acetyl-D-glucosamine + Inositol 1-phosphate => Phosphate + 1D-myo-inositol 2-Acetamido-2-deoxy-D-glucopyranoside (rxn10801; gapfilling)
H2O + mycothiol conjugated aldehyde <=> Formate + H+ + mycothiol (reduced) (rxn10803; gapfilling)
H2O + 1D-myo-inositol 2-Acetamido-2-deoxy-D-glucopyranoside <=> Acetate + 1D-myo-inositol 2-deoxy-D-glucopyranoside (rxn10807; gapfilling)
ATP + L-Cysteine + 1D-myo-inositol 2-deoxy-D-glucopyranoside => PPi + AMP + 2 H+ + cys-1D-myo-inositol 2-deoxy-D-glucopyranoside (rxn10813; gapfilling)
H2O + maltooligosyltrehalose <=> TRHL + Maltopentaose (rxn10817; gapfilling)
NADPH + O2 + Menadione => H2O + NADP + phthiocol (oxidized) (rxn10849; gapfilling)
H2O + 1.5 O2 + Phosphate + Pyruvate + H+ => CO2 + 2 H2O2 + Acetylphosphate (rxn10878; gapfilling)
D-Lactate + Menaquinone6 <=> Pyruvate + Menaquinol6 (rxn10900; gapfilling)
NAD + D-glucose-6-phosphate <=> NADH + H+ + 6-phospho-D-glucono-1-5-lactone (rxn10902; gapfilling)
NADPH + Myristoyl-ACP + Malonyl-acyl-carrierprotein- => NADP + CO2 + R-3-hydroxypalmitoyl-acyl-carrierprotein- + ACP (rxn10937; gapfilling)
CoA + Pyruvate + FMN + 2 H+ <=> CO2 + Acetyl-CoA + FMNH2 (rxn10951; gapfilling)
16 NADPH + 15 H+ + Acetoacetyl-ACP + 7 Malonyl-acyl-carrierprotein- => 8 H2O + 16 NADP + 7 CO2 + 7 ACP + Octadecanoyl-ACP (rxn10954; gapfilling)
Nitrate + trdrd <=> H2O + Nitrite + trdox (rxn10966; gapfilling)
FADH2 + Menaquinone6 <=> FAD + H+ + Menaquinol6 (rxn10981; gapfilling)
L-Malate + Menaquinone6 <=> Oxaloacetate + Menaquinol6 (rxn10985; gapfilling)
NADPH + H+ + Malonyl-acyl-carrierprotein- + Palmitoyl-ACP => NADP + CO2 + ACP + R-3-Hydroxyoctadecanoyl-acyl-carrierprotein- (rxn10994; gapfilling)
NADPH + H+ + Menaquinone6 <=> NADP + Menaquinol6 (rxn10995; gapfilling)
H2O + FAD + 2-Oxoglutarate + H+ => CO2 + Succinate + FADH2 (rxn11004; gapfilling)
5-10-Methylenetetrahydrofolate + dUMP + FMNH2 <=> FMN + H+ + Tetrahydrofolate + dTMP (rxn11007; gapfilling)
NAD + L-Threonine <=> NADH + H+ + 2-Amino-acetoacetate (rxn11130; gapfilling)
Phosphate + Maltose <=> D-Glucose + Glucose-1-phosphate (rxn11139; gapfilling)
Pyruvate + L-Glutamate <=> 2-Oxoglutarate + D-Alanine (rxn11174; gapfilling)
L-Phenylalanine + 4-methylthio 2-oxobutyrate <=> L-Methionine + Phenylpyruvate (rxn11200; gapfilling)
L-Phenylalanine + p-hydroxyphenylpyruvate <=> L-Tyrosine + Phenylpyruvate (rxn11201; gapfilling)
L-Tryptophan + 4MOP <=> L-Leucine + Indolepyruvate (rxn11202; gapfilling)
L-Tryptophan + 3MOP <=> Indolepyruvate + L-Isoleucine (rxn11203; gapfilling)
L-Tryptophan + p-hydroxyphenylpyruvate <=> L-Tyrosine + Indolepyruvate (rxn11205; gapfilling)
L-Tyrosine + 4MOP <=> L-Leucine + p-hydroxyphenylpyruvate (rxn11206; gapfilling)
L-Tyrosine + 3MOP <=> L-Isoleucine + p-hydroxyphenylpyruvate (rxn11207; gapfilling)
L-Tyrosine + 4-methylthio 2-oxobutyrate <=> L-Methionine + p-hydroxyphenylpyruvate (rxn11208; gapfilling)
L-Phenylalanine + 4MOP <=> L-Leucine + Phenylpyruvate (rxn11209; gapfilling)
L-Phenylalanine + 3MOP <=> Phenylpyruvate + L-Isoleucine (rxn11210; gapfilling)
5-Dehydroquinate <=> H2O + 5-Dehydroshikimate (rxn11213; gapfilling)
NAD + 3-Isopropylmalate => NADH + CO2 + 4MOP (rxn11245; gapfilling)
L-Glutamine + Chorismate <=> Pyruvate + L-Glutamate + H+ + ABEE (rxn11258; gapfilling)
ribose-5-phosphate + dATP <=> H+ + PRPP + dAMP (rxn11267; gapfilling)
Xylose <=> beta-D-Xylose (rxn11288; gapfilling)
LACT <=> beta-Lactose (rxn11290; gapfilling)
L-Methionine + 4MOP <=> L-Leucine + 4-methylthio 2-oxobutyrate (rxn11346; gapfilling)
L-Methionine + 3MOP <=> L-Isoleucine + 4-methylthio 2-oxobutyrate (rxn11347; gapfilling)
L-Methionine + Indolepyruvate <=> L-Tryptophan + 4-methylthio 2-oxobutyrate (rxn11348; gapfilling)
0.5 O2 + p-hydroxyphenylpyruvate => CO2 + 4-Hydroxyphenylacetate (rxn11349; gapfilling)
ATP + D-Ribose + Nicotinamide => H2O + ADP + Nicotinamide ribonucleotide (rxn11355; gapfilling)
keto mycolate (1 cyclopropanated rings) + M_Polyprenyl_mannose <=> M_PPM_keto_mycolate__1_cyclopropanated_rings (rxn11362; gapfilling)
H+ + Trehalose 6-phosphate + M_PPM_mycolate___2_cyclopropanated_rings <=> M_Polyprenyl_mannose + M_trehalose_mycolate_phosphate_2_cyclopropanated_rings (rxn11364; gapfilling)
H+ + Trehalose 6-phosphate + M_PPM_methoxy_mycolate__2_cyclopropanated_rings <=> M_Polyprenyl_mannose + M_trehalose_methoxy_mycolate_phosphate_2_cyclopropanated_rings (rxn11365; gapfilling)
Acetyl-CoA + H+ + Butyrate <=> Acetate + M_Butyrate_Coa (rxn11378; gapfilling)
NAD + M_3_Hydroxybutyryl_CoA <=> NADH + 2 H+ + Acetoacetyl-CoA (rxn11381; gapfilling)
FAD + 2 H+ + 2-Methylbutyryl-CoA <=> FADH2 + M_2Methyl_but_2_enoyl_CoA (rxn11384; gapfilling)
H2O + M_2Methyl_but_2_enoyl_CoA <=> H+ + 2-methyl-3-hydroxy-butyryl-CoA (rxn11385; gapfilling)
2-Oxoglutarate + L-Valine <=> L-Glutamate + M_2_Keto_isovalerate (rxn11388; gapfilling)
NAD + CoA + H+ + M_2_Keto_isovalerate <=> NADH + CO2 + M_Isobutyryl_CoA (rxn11389; gapfilling)
FAD + H+ + M_Isobutyryl_CoA <=> FADH2 + M_Methylacrylyl_CoA (rxn11390; gapfilling)
H2O + M_Methylacrylyl_CoA <=> M_3_Hydroxy_isobutyryl_CoA (rxn11391; gapfilling)
H2O + M_3_Hydroxy_isobutyryl_CoA => CoA + 2 H+ + M_3_Hydroxy_isobutyrate (rxn11392; gapfilling)
NAD + M_3_Hydroxy_isobutyrate <=> NADH + H+ + M_R_Methylmalonate_semialdehyde (rxn11393; gapfilling)
NAD + CoA + M_R_Methylmalonate_semialdehyde <=> NADH + CO2 + Propionyl-CoA (rxn11394; gapfilling)
Acetyl-CoA + dTDP-4-amino-4,6-dideoxy-D-galactose => CoA + H+ + dTDP-4-acetamido-4,6-dideoxy-D-galactose (rxn11409; gapfilling)
  requires: dTDP-fucosamine acetyltransferase (EC 2.3.1.210)
ATP + fructoselysine => ADP + Fructoselysine 6-phosphate (rxn11510; conditional)
  requires: Fructoselysine 6-kinase AND Fructoselysine kinase (EC 2.7.1.-)
H2O + Fructoselysine 6-phosphate <=> L-Lysine + H+ + D-glucose-6-phosphate (rxn11511; conditional)
Pyruvate + H+ + Glycolate <=> H2O + 5-Hydroxy-2,4-dioxopentanoate (rxn11554; gapfilling)